Altered, Action Potential leads to Increased delay in heart electrical conduction
Key event relationship 3432, AOP-Wiki
Upstream event: Altered, Action Potential
Downstream event: Increased delay in heart electrical conduction

Part of:
- Inhibition of acetylcholinesterase (AChE) leading to arrhythmias (AOP 559)